MNXR158010: 3 hydroxyacyl CoA dehydrogenase 3 oxophenypentanoyl CoA

Reaction: 3 Hydroxyphenylpentanoyl CoA + NAD(+) = 3 Oxophenylpentanoyl CoA + NADH
Not balanced or not checked.

The same reaction in each source database:
- BiGG HACD17i (3 hydroxyacyl CoA dehydrogenase 3 oxophenypentanoyl CoA): H+ + Nicotinamide adenine dinucleotide - reduced + 3 Oxophenylpentanoyl CoA = Nicotinamide adenine dinucleotide + 3 Hydroxyphenylpentanoyl CoA
